D-ribose degradation in Staphylococcus epidermidis (strain ATCC 12228 / FDA PCI 1200)

Class: Carbohydrate metabolism

Sub-pathway: D-ribose 5-phosphate from beta-D-ribopyranose
Step 1 of 2: D-ribose pyranase, gene rbsD (SE_2087), UniProt Q8CN17, EC 5.4.99.62
  beta-D-ribopyranose = beta-D-ribofuranose [RHEA:25432]
  Location: Cytoplasm
  Evidence for the pathway: by sequence model
